Vmn1r192 (MGI:MGI:2182260)
Organism: Mus musculus
Type: Gene Ontology causal activity model

Annotated activities:
- Vmn1r192 acts causally upstream of or within response to pheromone [sequence similarity: PMID 11802169]
- Vmn1r192 has pheromone binding [sequence similarity: PMID 11802169]
- Vmn1r192 has pheromone receptor activity [sequence similarity: PMID 11802169]
Other statements:
- Vmn1r192 (located in plasma membrane) [sequence similarity: PMID 11802169]